# CCDC102B
Type: protein
Organism: Homo sapiens
Identifier: Q68D86
Protein name: Coiled-coil domain-containing protein 102B

Targets:
1. CCDC102B up-regulates the activity of CROCC by binding. PMID 30404835
2. CCDC102B up-regulates the activity of LRRC45 by binding. PMID 30404835